# Proteus mirabilis infection
KEGG disease H01067
Category: Bacterial infectious disease

Proteus mirabilis is a motile gram-negative bacterium within the Enterobacteriaceae, that inhabits the environment. It causes a number of infections including those of the skin, respiratory tract, wounds, and urinary tract. Pyelonephritis caused by the bacterium primarily affects individuals with indwelling catheters or structural abnormalities of the urinary tract.

Pathogens
  Proteus mirabilis

Classification
  Genome-based classification of infectious diseases > Bacterial infections > Infections caused by enterobacteria

Cross-references
  MeSH: D011512

References
  Jacobsen SM and Shirtliff ME. Proteus mirabilis biofilms and catheter-associated urinary tract infections. Virulence 2:460-5 (2011) doi:10.4161/viru.2.5.17783
  Coker C et al. Pathogenesis of Proteus mirabilis urinary tract infection. Microbes Infect 2:1497-505 (2000) doi:10.1016/S1286-4579(00)01304-6
  Jacobsen SM et al. Complicated catheter-associated urinary tract infections due to Escherichia coli and Proteus mirabilis. Clin Microbiol Rev 21:26-59 (2008) doi:10.1128/CMR.00019-07
  Nicolle LE. Catheter-related urinary tract infection. Drugs Aging 22:627-39 (2005) doi:10.2165/00002512-200522080-00001
  Trautner BW. Management of catheter-associated urinary tract infection. Curr Opin Infect Dis 23:76-82 (2010) doi:10.1097/QCO.0b013e328334dda8
